A drug

Properties
Formula: (C19H20FNO3. HCl)2. H2O
Exact mass: 748.2494
Mol weight: 749.66

Efficacy
Antidepressant, Selective serotonin reuptake inhibitor (SSRI)

Diseases
Major depressive disorder
Panic disorder
Social anxiety disorder

Targets
SLC6A4 (HTT)

Pathways of the targets
Serotonergic synapse (hsa04726)

Metabolism
Enzyme: CYP2D6

Interactions
CYP inhibition: CYP2D6

Class
Neuropsychiatric agent
DG01659  Selective serotonin reuptake inhibitor (SSRI)
Metabolizing enzyme substrate
DG01644  CYP2D6 substrate
Metabolizing enzyme inhibitor
DG01645  CYP2D6 inhibitor

The drug described above: Paroxetine hydrochloride hemihydrate (USP)
KEGG drug D02260
Also called: Paroxetine hydrochloride hydrate (JP19); Paxil (TN)

Products
PAROXETINE (A-S Medication Solutions), PAROXETINE (A-S Medication Solutions), PAROXETINE (A-S Medication Solutions), PAROXETINE (ANI Pharmaceuticals), PAROXETINE (Advanced Rx Pharmacy of Tennessee), PAROXETINE (Alembic Pharmaceuticals Limited), PAROXETINE (Alembic Pharmaceuticals), PAROXETINE (American Health Packaging), PAROXETINE (Aphena Pharma Solutions - Tennessee), PAROXETINE (Aphena Pharma Solutions - Tennessee), PAROXETINE (Aphena Pharma Solutions - Tennessee), PAROXETINE (Aphena Pharma Solutions - Tennessee), PAROXETINE (Aphena Pharma Solutions - Tennessee), PAROXETINE (Asclemed USA), PAROXETINE (Aurobindo Pharma Limited), PAROXETINE (Aurolife Pharma LLC), PAROXETINE (AvPAK), PAROXETINE (Bryant Ranch Prepack), PAROXETINE (Bryant Ranch Prepack), PAROXETINE (Bryant Ranch Prepack), PAROXETINE (Bryant Ranch Prepack), PAROXETINE (Bryant Ranch Prepack), PAROXETINE (Bryant Ranch Prepack), PAROXETINE (Bryant Ranch Prepack), PAROXETINE (Bryant Ranch Prepack), PAROXETINE (Cadila Pharmaceuticals Limited), PAROXETINE (Chartwell RX), PAROXETINE (Chartwell RX), PAROXETINE (DIRECT RX), PAROXETINE (Direct_Rx), PAROXETINE (HAWAII REPACK), PAROXETINE (Lupin Pharmaceuticals), PAROXETINE (Modavar Pharmaceuticals LLC), PAROXETINE (Mylan Pharmaceuticals), PAROXETINE (NCS HealthCare of KY), PAROXETINE (NCS HealthCare of KY), PAROXETINE (NorthStar Rx LLC), PAROXETINE (NuCare Pharamceuticals), PAROXETINE (NuCare Pharmaceuticals), PAROXETINE (NuCare Pharmaceuticals), PAROXETINE (NuCare Pharmaceuticals), PAROXETINE (NuCare Pharmaceuticals), PAROXETINE (PD-Rx Pharmaceuticals), PAROXETINE (PD-Rx Pharmaceuticals), PAROXETINE (PD-Rx Pharmaceuticals), PAROXETINE (PD-Rx Pharmaceuticals), PAROXETINE (PD-Rx Pharmaceuticals), PAROXETINE (Preferred Pharmaceuticals), PAROXETINE (Preferred Pharmaceuticals), PAROXETINE (Preferred Pharmaceuticals), PAROXETINE (Preferred Pharmaceuticals), PAROXETINE (Preferred Pharmaceuticals), PAROXETINE (Proficient Rx LP), PAROXETINE (Proficient Rx LP), PAROXETINE (Proficient Rx LP), PAROXETINE (Proficient Rx LP), PAROXETINE (Proficient Rx LP), PAROXETINE (REMEDYREPACK), PAROXETINE (REMEDYREPACK), PAROXETINE (REMEDYREPACK), PAROXETINE (REMEDYREPACK), PAROXETINE (REMEDYREPACK), PAROXETINE (REMEDYREPACK), PAROXETINE (REMEDYREPACK), PAROXETINE (REMEDYREPACK), PAROXETINE (REMEDYREPACK), PAROXETINE (REMEDYREPACK), PAROXETINE (Rhodes Pharmaceuticals LLC), PAROXETINE (Solco Healthcare US), PAROXETINE (Yiling Pharmaceutical), PAROXETINE (Zydus Lifesciences Limited), PAROXETINE (Zydus Pharmaceuticals USA), PAROXETINE HYDROCHLORIDE (Apotex Corp), PAROXETINE HYDROCHLORIDE (Bryant Ranch Prepack), PAROXETINE HYDROCHLORIDE (Bryant Ranch Prepack)

Classification
Anatomical Therapeutic Chemical (ATC) classification > N NERVOUS SYSTEM > N06 PSYCHOANALEPTICS > N06A ANTIDEPRESSANTS > N06AB Selective serotonin reuptake inhibitors > N06AB05 Paroxetine
USP drug classification > Antidepressants > SSRIs/SNRIs (Selective Serotonin Reuptake Inhibitors/Serotonin and Norepinephrine Reuptake Inhibitors) > Paroxetine
USP drug classification > Anxiolytics > SSRIs/SNRIs (Selective Serotonin Reuptake Inhibitors/Serotonin and Norepinephrine Reuptake Inhibitors) > Paroxetine
Therapeutic category of drugs in Japan > 1  Agents affecting nervous system and sensory organs > 11  Agents affecting central nervous system > 117  Psychotropics > 1179  Others
Drug groups > Neuropsychiatric agent > DG01659  Selective serotonin reuptake inhibitor (SSRI) > DG00944  Paroxetine
Drug groups > Metabolizing enzyme substrate > DG01644  CYP2D6 substrate > DG00944  Paroxetine
Drug groups > Metabolizing enzyme inhibitor > DG01645  CYP2D6 inhibitor > DG00944  Paroxetine
Target-based classification of drugs > Transporters > Solute carrier family > SLC6 > SLC6A4 (HTT)
Drugs listed in the Japanese Pharmacopoeia > Chemicals
New drug approvals in Japan [br08318.html] > Drugs with new active ingredients
Drug metabolizing enzymes and transporters [br08309.html] > Drug metabolizing enzymes
Pharmacogenomic biomarkers [br08341.html] > Polymorphisms and mutations affecting drug response

Comment
Fluoxetine derivative
Therapeutic category: 1179
ATC code: N06AB05
Chemical structure group: DG00944
Product (DG00944): D02260<JP/US> D05374<US> D05375<US>

Cross-references
PubChem: 7849319
LigandBox: D02260
